MNXR175257: fatty acyl coenzyme A dehydrogenase

Reaction: a reduced electron-transfer flavoprotein (MNXM2229) + TRANS-D2-ENOYL-COA (MNXM683727) = an oxidized electron-transfer flavoprotein (MNXM53428) + Saturated-Fatty-Acyl-CoA (MNXM728071)
Not balanced or not checked.
Compounds:
- a reduced electron-transfer flavoprotein (MNXM2229; metacycM:ETF-Reduced), C13H13N4O2*, charge 0, SMILES [*]CN1C2=C(C=C(C)C(C)=C2)NC2=C1NC(=O)NC2=O
- TRANS-D2-ENOYL-COA (MNXM683727; seedM:cpd28232), C25H35N7O17P3S*, charge -4, SMILES [*]C/C=C/C(=O)SCCNC(=O)CCNC(=O)[C@H](O)C(C)(C)COP(=O)([O-])OP(=O)([O-])OC[C@H]1O[C@@H](N2C=NC3=C(N)N=CN=C32)[C@H](O)[C@@H]1OP(=O)([O-])[O-]
- an oxidized electron-transfer flavoprotein (MNXM53428; metacycM:ETF-Oxidized), C13H10N4O2*, charge -1, SMILES [*]CN1C2=CC(C)=C(C)C=C2N=C2C(=O)[N-]C(=O)N=C21
- Saturated-Fatty-Acyl-CoA (MNXM728071; seedM:cpd28168), C25H37N7O17P3S*, charge -4, SMILES [*]CCCC(=O)SCCNC(=O)CCNC(=O)[C@H](O)C(C)(C)COP(=O)([O-])OP(=O)([O-])OC[C@H]1O[C@@H](N2C=NC3=C(N)N=CN=C32)[C@H](O)[C@@H]1OP(=O)([O-])[O-]
EC numbers: 1.3.8.-; 1.3.99.3 (Transferred entry: 1.3.8.7, 1.3.8.8 and 1.3.8.9)

The same reaction in each source database:
- ModelSEED rxn19056 (fatty acyl coenzyme A dehydrogenase; ACYLCOADEHYDROG-RXN.c; acyl CoA dehydrogenase; acyl coenzyme A dehydrogenase; acyl dehydrogenase; acyl-CoA dehydrogenase; acyl-CoA:(acceptor) 2,3-oxidoreductase; acyl-CoA:acceptor 2,3-oxidoreductase; fatty-acyl-CoA dehydrogenase; general acyl CoA dehydrogenase; long-chain acyl coenzyme A dehydrogenase; long-chain acyl-CoA dehydrogenase; medium-chain acyl-CoA dehydrogenase; medium-chain acyl-coenzyme A dehydrogenase): H+ + ETF-Oxidized + Saturated-Fatty-Acyl-CoA = ETF-Reduced + TRANS-D2-ENOYL-COA
- ModelSEED rxn38017 (fatty acyl coenzyme A dehydrogenase; ACYLCOADEHYDROG-RXN.e; acyl CoA dehydrogenase; acyl coenzyme A dehydrogenase; acyl dehydrogenase; acyl-CoA dehydrogenase; acyl-CoA:(acceptor) 2,3-oxidoreductase; acyl-CoA:acceptor 2,3-oxidoreductase; fatty-acyl-CoA dehydrogenase; general acyl CoA dehydrogenase; long-chain acyl coenzyme A dehydrogenase; long-chain acyl-CoA dehydrogenase; medium-chain acyl-CoA dehydrogenase; medium-chain acyl-coenzyme A dehydrogenase): H+ + ETF-Oxidized + Saturated-Fatty-Acyl-CoA = ETF-Reduced + TRANS-D2-ENOYL-COA
- ModelSEED rxn38018 (fatty acyl coenzyme A dehydrogenase; ACYLCOADEHYDROG-RXN.n; acyl CoA dehydrogenase; acyl coenzyme A dehydrogenase; acyl dehydrogenase; acyl-CoA dehydrogenase; acyl-CoA:(acceptor) 2,3-oxidoreductase; acyl-CoA:acceptor 2,3-oxidoreductase; fatty-acyl-CoA dehydrogenase; general acyl CoA dehydrogenase; long-chain acyl coenzyme A dehydrogenase; long-chain acyl-CoA dehydrogenase; medium-chain acyl-CoA dehydrogenase; medium-chain acyl-coenzyme A dehydrogenase): H+ + ETF-Oxidized + Saturated-Fatty-Acyl-CoA = ETF-Reduced + TRANS-D2-ENOYL-COA
- ModelSEED rxn38019 (fatty acyl coenzyme A dehydrogenase; ACYLCOADEHYDROG-RXN.x; acyl CoA dehydrogenase; acyl coenzyme A dehydrogenase; acyl dehydrogenase; acyl-CoA dehydrogenase; acyl-CoA:(acceptor) 2,3-oxidoreductase; acyl-CoA:acceptor 2,3-oxidoreductase; fatty-acyl-CoA dehydrogenase; general acyl CoA dehydrogenase; long-chain acyl coenzyme A dehydrogenase; long-chain acyl-CoA dehydrogenase; medium-chain acyl-CoA dehydrogenase; medium-chain acyl-coenzyme A dehydrogenase): H+ + ETF-Oxidized + Saturated-Fatty-Acyl-CoA = ETF-Reduced + TRANS-D2-ENOYL-COA
